# Amoxicillin and potassium clavulanate
KEGG drug D00230
Also called: Amoxicillin and clavulanate potassium

Properties:
  Formula: C16H19N3O5S. C8H8NO5. K
  Exact mass: 602.1085
  Mol weight: 602.66
  Component: Amoxicillin, Potassium clavulanate

Efficacy:
  Antibacterial

Classification:
  Anatomical Therapeutic Chemical (ATC) classification > J ANTIINFECTIVES FOR SYSTEMIC USE > J01 ANTIBACTERIALS FOR SYSTEMIC USE > J01C BETA-LACTAM ANTIBACTERIALS, PENICILLINS > J01CR Combinations of penicillins, incl. beta-lactamase inhibitors > J01CR02 Amoxicillin and beta-lactamase inhibitor
  Anatomical Therapeutic Chemical (ATC) classification > J ANTIINFECTIVES FOR SYSTEMIC USE > J01 ANTIBACTERIALS FOR SYSTEMIC USE > J01R COMBINATIONS OF ANTIBACTERIALS > J01RA Combinations of antibacterials > J01RA01 Penicillins, combinations with other antibacterials
  Antimicrobials > Antibacterials > Cell wall biosynthesis inhibitor, beta-lactam > Extended spectrum penicillin

Comment:
  ATC code: J01CR02 J01RA01

Cross-references:
  CAS: 74469-00-4
  PubChem: 7847297
  ChEBI: 2677
  LigandBox: D00230
  NIKKAJI: J342.815J
